Regulon: VIBHAR_07005 regulon
Species: Vibrio splendidus LGP32
Database: RegPrecise 3
Biological process: Multidrug resistance; Multidrug efflux
Regulator family: GntR/Others
Regulator locus tag: VS_II1187
Regulog: VIBHAR_07005 - Vibrionales
Regulator type: Transcription factor
Size: 3 genes in 1 operons
Method: comparative genomics reconstruction; positions are relative to the first gene's start codon

Regulated operons:
- VIBHAR_07005-XAC1547-XAC1546. Site: TAGTGTTATACACATGTATATCACCA at -39 (score 6.2). Genes: VIBHAR_07005 (VS_II1187): Transcriptional regulator, GntR family; XAC1547 (VS_II1188): ABC transporter, ATP-binding protein; XAC1546 (VS_II1189): ABC transporter, permease protein.
